Six major forms of PCD associated with flap necrosis
Targeting Programmed Cell Death in Flap Ischemia/Reperfusion Injury. Shengyue Liu, et al. Biomolecules. 2025 Jul;15(7). PMC12292106, F2

Schematic of six major forms of PCD associated with flap necrosis. Apoptosis, pyroptosis, necroptosis, ferroptosis, PANoptosis, and autophagy are major types of PCD that have been studied in the context of IRI and flap necrosis. Apoptosis is a caspase-dependent programmed cell death process initiated via intrinsic (mitochondrial/Bcl-2 family-mediated cytochrome c release) or extrinsic (death receptor/FasL-TNFR1-Caspase-8) pathways, characterized by cell shrinkage and DNA fragmentation. Pyroptosis is inflammatory cell death triggered by Caspase-1/4/5/11 cleavage of gasdermin D, forming membrane pores and releasing IL-1β/IL-18, often activated by inflammasomes. Necroptosis is a regulated necrosis mediated by RIPK1-RIPK3-MLKL signaling, causing plasma membrane rupture and DAMPs release, typically triggered by Caspase-8 inhibition. Ferroptosis is an iron-dependent lipid peroxidation-driven death caused by GPX4 inactivation or FSP1-CoQ10 axis disruption, linked to redox imbalance and cystine/glutamate antiporter (System Xc⁻) inhibition. PANoptosis is a coordinated inflammatory death pathway integrating pyroptosis, apoptosis, and necroptosis via ZBP1, AIM2, or NLRP12 sensors, engaging caspases, RIPKs, and gasdermins. Autophagy is a lysosome-mediated degradation process regulated by ATG proteins to recycle organelles and nutrients that can promote survival or death depending on context

Automatic matches of the figure's words to Homo sapiens gene names (unchecked): ATG12, FADD, ATG13, ALDH2, NLRP3, RIPK3, TLR4, TNF, MLKL, NLRP12
